MNXR95205: Acetyl CoA acyltransferase tetracosanoyl CoA peroxisomal

Reaction: tetracosanoyl-CoA + acetyl-CoA = 3-oxohexacosanoyl-CoA + CoA
Mass and charge balanced.
Compounds:
- tetracosanoyl-CoA (MNXM1104012; chebi:65052), C45H78N7O17P3S, charge -4, SMILES CCCCCCCCCCCCCCCCCCCCCCCC(=O)SCCNC(=O)CCNC(=O)[C@H](O)C(C)(C)COP(=O)([O-])OP(=O)([O-])OC[C@H]1O[C@@H](N2C=NC3=C2N=CN=C3N)[C@H](O)[C@@H]1OP(=O)([O-])[O-]
- acetyl-CoA (MNXM1104266; chebi:57288), C23H34N7O17P3S, charge -4, SMILES CC(=O)SCCNC(=O)CCNC(=O)[C@H](O)C(C)(C)COP(=O)([O-])OP(=O)([O-])OC[C@H]1O[C@@H](N2C=NC3=C2N=CN=C3N)[C@H](O)[C@@H]1OP(=O)([O-])[O-]
- 3-oxohexacosanoyl-CoA (MNXM1106079; chebi:73980), C47H80N7O18P3S, charge -4, SMILES CCCCCCCCCCCCCCCCCCCCCCCC(=O)CC(=O)SCCNC(=O)CCNC(=O)[C@H](O)C(C)(C)COP(=O)([O-])OP(=O)([O-])OC[C@H]1O[C@@H](N2C=NC3=C2N=CN=C3N)[C@H](O)[C@@H]1OP(=O)([O-])[O-]
- CoA (MNXM727276; chebi:57287), C21H32N7O16P3S, charge -4, SMILES CC(C)(COP(=O)([O-])OP(=O)([O-])OC[C@H]1O[C@@H](N2C=NC3=C2N=CN=C3N)[C@H](O)[C@@H]1OP(=O)([O-])[O-])[C@@H](O)C(=O)NCCC(=O)NCCS

The same reaction in each source database:
- BiGG ACACT9p (Acetyl CoA acyltransferase tetracosanoyl CoA peroxisomal): Acetyl-CoA + Tetracosanoyl CoA   n C240CoA  C45H78N7O17P3S = 3 Oxohexacosyl CoA C47H80N7O18P3S + Coenzyme A
- BiGG ACACT9p_cho (Acetyl-CoA acyltransferase (tetracosanoyl-CoA), peroxisomal): Acetyl-CoA + Lignocericyl coenzyme A = 3 Oxohexacosyl CoA C47H80N7O18P3S + Coenzyme A
- Rhea 78639: tetracosanoyl-CoA + acetyl-CoA = 3-oxohexacosanoyl-CoA + CoA
- VMH ACACT9p: Coenzyme A + 3-Oxohexacosyl-CoA => Acetyl-CoA + tetracosanoyl-CoA  (n-C24:0CoA)
